# NTF4 homodimer

Organism: Homo sapiens
Source: CORUM
Purification: x-ray crystallography
Reference: PMID 10631974

The structures of the neurotrophin homodimers reveals common features that may be important in the binding between the neurotrophins and their receptors.

Subunits (1):
- NTF4 (neurotrophin 4): Neurotrophin-4; 2 copies

Functions: neuron differentiation
